EC 1.14.12.11: toluene dioxygenase (BRENDA) (part 3 of 3)
Reaction: Toluene + NADH + H+ + O2 = (1S,2R)-3-Methylcyclohexa-3,5-diene-1,2-diol + NAD+
Purification in Pseudomonas putida: NADH-ferredoxinTOL reductase component of toluene dioxygenase [Subramanian 1981, Wackett 1990]; oxygenase component, ISPTOL [Subramanian 1979, Wackett 1990]; partial [Yeh 1977]; ferredoxinTOL component of the toluene dioxygenase [Subramanian 1985, Wackett 1990]; recombinant alpha-subunit of the oxygenase component [Jiang 1999]; rapid purification of oxygenase component from a polyol-responsive monoclonal antibody [Lynch 1996]; beta-subunit of oxygenase component [Jiang 1996]; Q-Sepharose FF column chromatography [Lee 2005]; recombinant TDO-F, TDO-R, TDO-O and apo-TDO-O from Escherichia coli [Friemann 2009]
Application in Pseudomonas putida: synthesis (screening of substituted arenes containing remote chiral centers as substrates, enantiomers are indiscriminately processed to diastereomeric pairs. Some of these new metabolites are useful as synthons for morphine synthesis) [Bui 2001]; analysis (whole cell bioassay for the detection of benzene, toluene, ethyl benzene, and xylenes (BTEX)) [Xu 2003]; synthesis (a series of cis-dihydrodiol metabolites is obtained by bacterial biotransformation of the corresponding 1,4-disubstituted benzene substrates using Pseudomonas putida UV4, a source of toluene dioxygenase) [Boyd 2007b]; synthesis (Pseudomonas putida KT2442 (pSPM01) harboring TDO genes can effectively biotransform a wide-range of aromatic substrates into their cis-diols) [Ouyang 2007]; degradation (stable isotopes could serve as a diagnostic for detecting aerobic biodegradation of TCE by toluene oxygenases at contaminated sites. There are no significant differences in fractionation among the enzymes toluene 3-monoxygenase, toluene 4-monooxygenase, and toluene 2,3-dioxygenase for compounds trichloroethene and cis-1,2-dichloroethene) [Clingenpeel 2012]; synthesis (Escherichia coli BW25113 DELTAgldA strain harboring pBAD18-TDO system is a suitable platform for the production of the valuable compound cis-1,2-dihydrocatechol at gram scale. The DHC scaffold finds extensive application in the production of a variety of fine chemicals and bioactive compounds) [Wissner 2021]
Names used in Pseudomonas putida: ISPTOL (oxygenase component of the toluene dioxygenase multienzyme system) [Subramanian 1979]; ISPTOD [Bagneris 2005]; part of a multiple enzyme complex: reductase, ferredoxin, dioxygenase [Ni 2005]; oxygenaseTOL [Lee 2005]; TDO [Lee 2005, Boyd 2006, Morono 2004, Lovanh 2004, Zhang 2000, Boyd 2007b, Friemann 2009, Boyd 2009, Kwit 2008, Boyd 2011, Vila 2017, Vila 2016a, Nitisakulkan 2014, Vila 2016b, Hoering 2016, Boyd 2015, Froese 2014, Wissner 2021]; toluene 2,3-dioxygenase [Lee 2005, Friemann 2009]; Tod [Shingleton 2001, Woo 2000, Lacal 2008, Busch 2010]; todC1C2BA [Nitisakulkan 2014]
Organism in Pseudomonas putida: F1 [Jiang 1996]

Protein in Pseudomonas putida UV4: UV4 [Boyd 1998, Bowers 1999]; studied in [Boyd 2003a, Boyd 2003b, Boyd 2006, Boyd 2007a, Boyd 2007b, Kwit 2008, Boyd 2011, Hoering 2016, Boyd 2015]
Natural substrates and products in Pseudomonas putida UV4: toluene + NADH + O2 -> (1S,2R)-3-methylcyclohexa-3,5-diene-1,2-diol + NAD+ [Boyd 2003a, Boyd 2003b]; toluene + NADH + H+ + O2 -> (1S,2R)-3-methylcyclohexa-3,5-diene-1,2-diol + NAD+ [Hoering 2016, Boyd 2015]
Substrates and products in Pseudomonas putida UV4: isopropyl phenyl sulfide + NADH + O2 -> (R)-isopropyl phenyl sulfoxide + ? (product: more than 98% R-enantiomer) [Boyd 1998]; methyl phenyl sulfide + NADH + O2 -> (R)-methyl phenyl sulfoxide + ? (product: more than 98% R-enantiomer) [Boyd 1998]; activity with alkyl aryl sulfides [Boyd 1998]; propyl phenyl sulfide + NADH + O2 -> (R)-propyl phenyl sulfoxide + ? (product: more than 98% R-enantiomer) [Boyd 1998]; toluene + NADH + O2 -> (1S,2R)-3-methylcyclohexa-3,5-diene-1,2-diol + NAD+ [Boyd 1998, Bowers 1999]; (+)-(S)-indan-1-ol + O2 + NADH -> (-)-(R)-indan-1-ol + indan-1-one + (+)-trans-(1S,3S)-1,3-dihydroxyindane + (-)-(3R)-3-hydroxyindan-1-one + NAD+ (biotransformation with intact cells) [Bowers 1999]; (-)-(R)-indan-1-ol + NADH + O2 -> trans-(1R,3R)-1,3-dihydroxyindane + (-)-(1R,4R,5S)-1,4,5-trihydroxy-4,5-dihydroindane + NAD+ (biotransformation with intact cell) [Bowers 1999]; indan-1-ol + O2 + NADH -> (-)-cis-(1S,2R)-1,2-dihydroxyindane + (-)-trans-(1R,2R)-1,2-dihydroxyindane + (-)-(2R)-2-hydroxyindan-1-one + NAD+ (biotransformation with intact cells) [Bowers 1999]; indane + NADH + O2 -> (-)-(1R)-indanol + NAD+ (biotransformation with intact cells; product: + indan-1-one) [Bowers 1999]; 6-bromoindene + NADH + O2 -> 6-bromoinden-1-ol + NAD+ [Boyd 2003a]; chromane + NADH + O2 -> chromane-4-ol + chromane-4-one + NAD+ [Boyd 2003a]; indene + NADH + H+ + O2 -> cis-1,2-dihydoxyindane + NAD+ [Boyd 2003a]; 2-chlorothiophene + NADH -> ? [Boyd 2003b]; 2-ethylthiophene + NADH -> ? [Boyd 2003b]; 2-methylthiophene + NADH -> ? [Boyd 2003b]; a high number of 2- or 3-substituted thiophenes were tested as substrates and were found to be metabolized [Boyd 2003b]; 1-bromo-2-ethylbenzene + NADH + H+ + O2 -> (1S,2R)-4-bromo-3-ethylcyclohexa-3,5-diene-1,2-diol + NAD+ [Boyd 2006]; 1-bromo-3-ethylbenzene + NADH + H+ + O2 -> (1S,2R)-5-bromo-3-ethylcyclohexa-3,5-diene-1,2-diol + NAD+ [Boyd 2006]; 1-bromo-4-ethylbenzene + NADH + H+ + O2 -> (1R,2R)-3-bromo-6-ethylcyclohexa-3,5-diene-1,2-diol + NAD+ [Boyd 2006]; 1-bromo-4-propylbenzene + NADH + H+ + O2 -> (1R,2R)-3-bromo-6-propylcyclohexa-3,5-diene-1,2-diol + NAD+ [Boyd 2006]; 1-chloro-2-ethylbenzene + NADH + H+ + O2 -> (1S,2R)-4-chloro-3-ethylcyclohexa-3,5-diene-1,2-diol + NAD+ [Boyd 2006]; bromobenzene + NADH + H+ + O2 -> (1S,2S)-3-bromocyclohexa-3,5-diene-1,2-diol + NAD+ [Boyd 2007a]; chlorobenzene + NADH + H+ + O2 -> (1S,2S)-3-chlorocyclohexa-3,5-diene-1,2-diol + NAD+ [Boyd 2007a]
Substrates and products in Pseudomonas putida UV4: iodobenzene + NADH + H+ + O2 -> (1S,2S)-3-iodocyclohexa-3,5-diene-1,2-diol + NAD+ [Boyd 2007a]; toluene + NADH + H+ + O2 -> (1S,2R)-3-methylcyclohexa-3,5-diene-1,2-diol + NAD+ [Boyd 2007a]; trifluoromethylbenzene + NADH + H+ + O2 -> (1S,2R)-3-(trifluoromethyl)cyclohexa-3,5-diene-1,2-diol + NAD+ [Boyd 2007a]; toluene dioxygenase catalyzes the stereospecific synthesis of cis-dihydrodiol metabolites from 2-substituted naphthalene substrates, assignments of absolute configurations and conformations from circular dichroism and optical rotation measurements, overview [Kwit 2008]; 3-(propan-2-yl)benzene-1,2-diol + NADH + H+ + O2 -> (4R,5S)-4,5-dihydroxy-3-(propan-2-yl)cyclohex-2-en-1-one + NAD+ (product: alkyl-substituted cyclohexenone cis-diols are formed as the most significant metabolites prior to extraction. In addition to the cyclohexenone cis-diols, (4R,5S)-4,5-dihydroxy-3-(propan-2-yl)cyclohex-2-en-1-one, and triols, (1R,2S,4R)-6-(propan-2-yl)cyclohex-5-ene-1,2,4-triol, are obtained from biotransformation of the phenol parent compound in strain UV4 cultures) [Boyd 2011]; 3-(trifluoromethyl)benzene-1,2-diol + NADH + H+ + O2 -> (4R,5S)-4,5-dihydroxy-3-(trifluoromethyl)cyclohex-2-en-1-one + NAD+ (product: alkyl-substituted cyclohexenone cis-diols are formed as the most significant metabolites prior to extraction. In addition to the cyclohexenone cis-diols, (4R,5S)-4,5-dihydroxy-3-(trifluoromethyl)cyclohex-2-en-1-one, and triols, (1R,2S,4R)-6-(trifluoromethyl)cyclohex-5-ene-1,2,4-triol, are obtained from biotransformation of the phenol parent compound in strain UV4 cultures) [Boyd 2011]; 3-ethylbenzene-1,2-diol + NADH + H+ + O2 -> (4R,5S)-3-ethyl-4,5-dihydroxycyclohex-2-en-1-one + NAD+ (product: alkyl-substituted cyclohexenone cis-diols are formed as the most significant metabolites prior to extraction. In addition to the cyclohexenone cis-diols, (4R,5S)-3-ethyl-4,5-dihydroxycyclohex-2-en-1-one, and triols, (1R,2S,4R)-6-ethylcyclohex-5-ene-1,2,4-triol, are obtained from biotransformation of the phenol parent compound in strain UV4 cultures) [Boyd 2011]; 3-iodobenzene-1,2-diol + NADH + H+ + O2 -> (4S,5S)-4,5-dihydroxy-3-iodocyclohex-2-en-1-one + NAD+ (product: alkyl-substituted cyclohexenone cis-diols are formed as the most significant metabolites prior to extraction) [Boyd 2011]; dioxygenase-catalysed cis-dihydroxylation of meta-substituted phenols to yield cyclohexenone cis-diol and derived enantiopure cis-triol metabolites, overview. Formation of enantiopure cyclohexenone cis-diol metabolites and binding interactions of the m-phenol substrates at the active site of toluene dioxygenase, overview. Product analysis by NMR [Boyd 2011]
Substrates and products in Pseudomonas putida UV4: 2-cresol + NADH + H+ + O2 -> (1S,2R)-3-methylcyclohexa-3,5-diene-1,2,4-triol + (2R)-6-methylcyclohexa-3,5-diene-1,1,2-triol + NAD+ (poor substrate) [Hoering 2016]; 3-cresol + NADH + H+ + O2 -> (1R,2S)-6-methylcyclohexa-3,5-diene-1,2,4-triol + (2S)-3-methylcyclohexa-3,5-diene-1,1,2-triol + NAD+ [Hoering 2016]; 3-methoxyphenol + NADH + H+ + O2 -> (1S,2S)-6-methoxycyclohexa-3,5-diene-1,2,4-triol + (2S)-3-methoxycyclohexa-3,5-diene-1,1,2-triol + NAD+ [Hoering 2016]; 3-phenylphenol + NADH + H+ + O2 -> (2R,3S)-2,3-dihydro[1,1'-biphenyl]-2,3,5-triol + (2S)-[1,1'-biphenyl]-2,3,3(2H)-triol + NAD+ [Hoering 2016]; (4S,5S,6S)-4,5-dihydroxy-6-methoxycyclohex-2-enone + NADH + H+ + O2 -> (2S,3S,4S)-3,4-dihydroxy-2-methoxycyclohexanone + NAD+ [Boyd 2015]; 2-methoxyphenol + NADH + H+ + O2 -> (4S,5S)-4,5-dihydroxy-2-methoxycyclohex-2-enone + NAD+ [Boyd 2015]; 3-methoxyphenol + NADH + H+ + O2 -> (4S,5S)-4,5-dihydroxy-3-methoxycyclohex-2-enone + NAD+ [Boyd 2015]

Protein in Escherichia coli: studied in [Finn 2006, Finn 2005]
Substrates and products in Escherichia coli: 1,2-dibromobenzene + NADH + O2 -> (1S,2S)-3,4-dibromo-cyclohexa-3,5-diene-1,2-diol + NAD+ [Finn 2006]; 1,3-dibromobenzene + NADH + O2 -> (1S,2S)-2,4-dibromo-cyclohexa-3,5-diene-1,2-diol + NAD+ [Finn 2006]; 1,4-dibromobenzene + NADH + O2 -> (1S,2S)-1,4-dibromo-cyclohexa-3,5-diene-1,2-diol + NAD+ [Finn 2006]; (1-methylcyclopropyl)benzene + NADH + H+ + O2 => (1S,2R)-3-(1-methylcyclopropyl)cyclohexa-3,5-diene-1,2-diol + NAD+ [Finn 2005]; (1E)-prop-1-en-1-ylbenzene + NADH + H+ + O2 => (1S,2R)-3-[(1E)-prop-1-en-1-yl]cyclohexa-3,5-diene-1,2-diol + NAD+ [Finn 2005]; 1,1'-(1S,2S)-cyclopropane-1,2-diyldibenzene + NADH + H+ + O2 => (1S,2R)-3-[(1S,2S)-2-phenylcyclopropyl]cyclohexa-3,5-diene-1,2-diol + (1S,2R)-3-[(1R,2R)-2-phenylcyclopropyl]cyclohexa-3,5-diene-1,2-diol + NAD+ [Finn 2005]; 1-bromo-4-cyclopropylbenzene + NADH + H+ + O2 => (1R,2R)-3-bromo-6-cyclopropylcyclohexa-3,5-diene-1,2-diol + NAD+ [Finn 2005]; cyclopropylbenzene + NADH + H+ + O2 => (1S,2R)-3-cyclopropylcyclohexa-3,5-diene-1,2-diol + NAD+ [Finn 2005]; [(1S,2S)-2-methylcyclopropyl]benzene + NADH + H+ + O2 => (1S,2R)-3-[(1S,2S)-2-methylcyclopropyl]cyclohexa-3,5-diene-1,2-diol + (1S,2R)-3-[(1R,2R)-2-methylcyclopropyl]cyclohexa-3,5-diene-1,2-diol + NAD+ [Finn 2005]
Cofactors in Escherichia coli: NADH [Finn 2006, Finn 2005]
Names used in Escherichia coli: TDO [Finn 2006, Finn 2005]

Protein in Pseudomonas putida T57: studied in [Nitisakulkan 2013, Nitisakulkan 2014]
Natural substrates and products in Pseudomonas putida T57: toluene + NADH + H+ + O2 -> (1S,2R)-3-methylcyclohexa-3,5-diene-1,2-diol + NAD+ [Nitisakulkan 2014]
Substrates and products in Pseudomonas putida T57: 2-chloroaniline + NADH + H+ + O2 -> ? + NAD+ (degradation rates in decreasing order: 4-chloroaniline, 3-chloroaniline, 2-chloroaniline, 3,4-dichloroaniline) [Nitisakulkan 2013]; 3,4-dichloroaniline + NADH + H+ + O2 -> ? + NAD+ (degradation rates in decreasing order: 4-chloroaniline, 3-chloroaniline, 2-chloroaniline, 3,4-dichloroaniline) [Nitisakulkan 2013]; 3-chloroaniline + NADH + H+ + O2 -> ? + NAD+ (degradation rates in decreasing order: 4-chloroaniline, 3-chloroaniline, 2-chloroaniline, 3,4-dichloroaniline) [Nitisakulkan 2013]; 4-chloroaniline + NADH + H+ + O2 -> 4-chlorocatechol + 2-amino-5-chlorophenol + NAD+ (degradation rates in decreasing order: 4-chloroaniline, 3-chloroaniline, 2-chloroaniline, 3,4-dichloroaniline; product: toluene dioxygenase catalyzes both 1,2- and 2,3-dioxygenation of 4-chloroaniline) [Nitisakulkan 2013]; no substrate: 3,5-dichloroaniline [Nitisakulkan 2013]; 2-chloroaniline + NADH + H+ + O2 -> ? [Nitisakulkan 2014]; 3,4-dichloroaniline + NADH + H+ + O2 -> ? [Nitisakulkan 2014]; 4-chloroaniline + NADH + H+ + O2 -> 4-chlorocatechol + 2-amino-5-chlorophenol + NAD+ [Nitisakulkan 2014]; no activity with 3,5-dichloroaniline [Nitisakulkan 2014]

Protein in Escherichia coli JM 109 (pDTG601): studied in [Finn 2006, Finn 2005]
Substrates and products in Escherichia coli JM 109 (pDTG601): 1,2-dibromobenzene + NADH + O2 -> (1S,2S)-3,4-dibromo-cyclohexa-3,5-diene-1,2-diol + NAD+ [Finn 2006]; 1,3-dibromobenzene + NADH + O2 -> (1S,2S)-2,4-dibromo-cyclohexa-3,5-diene-1,2-diol + NAD+ [Finn 2006]; 1,4-dibromobenzene + NADH + O2 -> (1S,2S)-1,4-dibromo-cyclohexa-3,5-diene-1,2-diol + NAD+ [Finn 2006]; (1-methylcyclopropyl)benzene + NADH + H+ + O2 => (1S,2R)-3-(1-methylcyclopropyl)cyclohexa-3,5-diene-1,2-diol + NAD+ [Finn 2005]; (1E)-prop-1-en-1-ylbenzene + NADH + H+ + O2 => (1S,2R)-3-[(1E)-prop-1-en-1-yl]cyclohexa-3,5-diene-1,2-diol + NAD+ [Finn 2005]; 1,1'-(1S,2S)-cyclopropane-1,2-diyldibenzene + NADH + H+ + O2 => (1S,2R)-3-[(1S,2S)-2-phenylcyclopropyl]cyclohexa-3,5-diene-1,2-diol + (1S,2R)-3-[(1R,2R)-2-phenylcyclopropyl]cyclohexa-3,5-diene-1,2-diol + NAD+ [Finn 2005]; 1-bromo-4-cyclopropylbenzene + NADH + H+ + O2 => (1R,2R)-3-bromo-6-cyclopropylcyclohexa-3,5-diene-1,2-diol + NAD+ [Finn 2005]; cyclopropylbenzene + NADH + H+ + O2 => (1S,2R)-3-cyclopropylcyclohexa-3,5-diene-1,2-diol + NAD+ [Finn 2005]

Protein in Pseudomonas putida F1: studied in [da Silva 2009]
Natural substrates and products in Pseudomonas putida F1: indole + NADH + H+ + O2 -> 2,2'-bis(2,3-dihydro-3-oxoindolyliden) + NAD+ (toluene dioxygenase is ubiquitous in nature and has a broad substrate range, including benzene, toluene, ethylbenzene and xylenes. The organism produces indigo from indole through the activity of TDO; product: i.e. indigo) [da Silva 2009]
Substrates and products in Pseudomonas putida F1: indole + NADH + H+ + O2 -> 2,2'-bis(2,3-dihydro-3-oxoindolyliden) + NAD+ (product: i.e. indigo) [da Silva 2009]
Cofactors in Pseudomonas putida F1: NADH [da Silva 2009]
Inhibitors (-) in Pseudomonas putida F1: ethanol (ethanol affects toluene aerobic biodegradation activity and exhibits catabolite repression of the enzyme, although the presence of ethanol does not fully repress TDO activity in vivo when toluene is also available as a carbon source) [da Silva 2009]
Temperature optimum in Pseudomonas putida F1: 28 °C (in vivo assay at) [da Silva 2009]
Names used in Pseudomonas putida F1: TDO [da Silva 2009]

Protein in Pseudomonas putida F39D: F39D [Resnick 1994]
Substrates and products in Pseudomonas putida F39D: 2-indanone + NADH + O2 -> (S)-2-hydroxy-1-indanone + NAD+ (no reaction with 1-indanone; product: 95% S-enantiomer, product is formed by incorporation of a single atom of molecular oxygen rather than by dioxygenation of enol tautomers of the ketone substrate) [Resnick 1994]; no reaction with 1-indanone [Resnick 1994]; toluene + NADH + O2 -> (1S,2R)-3-methylcyclohexa-3,5-diene-1,2-diol + NAD+ [Resnick 1994]

Protein in Pseudomonas putida NCIB11767: NCIB11767 [Stephens 1989]
Natural substrates and products in Pseudomonas putida NCIB11767: toluene + NADH + O2 -> (1S,2R)-3-methylcyclohexa-3,5-diene-1,2-diol + NAD+ (initial enzyme of toluene catabolism) [Stephens 1989]
Substrates and products in Pseudomonas putida NCIB11767: toluene + NADH + O2 -> (1S,2R)-3-methylcyclohexa-3,5-diene-1,2-diol + NAD+ [Stephens 1989]

Protein in Pseudomonas putida DOT-T1E: studied in [Ramos-Gonzalez 2003]
Substrates and products in Pseudomonas putida DOT-T1E: toluene + NADH + O2 -> (1S,2R)-3-methylcyclohexa-3,5-diene-1,2-diol + NAD+ [Ramos-Gonzalez 2003]

Protein in Pseudomonas putida TVA8: studied in [Shingleton 2001]
Substrates and products in Pseudomonas putida TVA8: toluene + NADH + O2 -> (1S,2R)-3-methylcyclohexa-3,5-diene-1,2-diol + NAD+ [Shingleton 2001]

Protein in Pseudomonas putida strain ATCC 700007: bnzA (A5W4F2) [Vila 2016b]
Natural substrates and products in Pseudomonas putida strain ATCC 700007: toluene + NADH + H+ + O2 -> (1S,2R)-3-methylcyclohexa-3,5-diene-1,2-diol + NAD+ [Vila 2016b]

Protein in Pseudomonas fluorescens / Pseudomonas fluorescens CFS215: CFS215 [Leahy 1997]

Protein in Pseudomonas sp. / Pseudomonas sp. W31: studied in [Leahy 1997]

Protein in Pseudomonas putida KT 2442: studied in [Ouyang 2007]

References:
[Subramanian 1981] Subramanian, V.; Liu, T.N.; Yeh, W.K.; Narro, M.; Gibson, D.T. Purification and properties of NADH-ferredoxinTOL reductase. A component of toluene dioxygenase from Pseudomonas putida (1981), J. Biol. Chem., 256, 2723-2730.
[Subramanian 1979] Subramanian, V.; Liu, T.N.; Yeh, W.K.; Gibson, D.T. Toluene dioxygenase: purification of an iron-sulfur protein by affinity chromatography (1979), Biochem. Biophys. Res. Commun., 91, 1131-1139.
[Yeh 1977] Yeh, W.K.; Gibson, D.T.; Liu, T.N. Toluene dioxygenase: a multicomponent enzyme system (1977), Biochem. Biophys. Res. Commun., 78, 401-410.
[Stephens 1989] Stephens, G.M.; Sidebotham, J.M.; Mann, N.H.; Dalton, H. Cloning and expression in Escherichia coli of the toluene dioxygenase gene from Pseudomonas putida (1989), FEMS Microbiol. Lett., 57, 295-300.
[Subramanian 1985] Subramanian, V.; Liu, T.N.; Yeh, W.K.; Serdar, C.M.; Wackett, L.P.; Gibson, D.T. Purification and properties of ferredoxinTOL. A component of toluene dioxygenase from Pseudomonas putida F1 (1985), J. Biol. Chem., 260, 2355-2363.
[Wackett 1990] Wackett, L.P. Toluene dioxygenase from Pseudomonas putida F1 (1990), Methods Enzymol., 188, 39-45.
[Jiang 1999] Jiang, H.; Parales, R.E.; Gibson, D.T. The alpha subunit of toluene dioxygenase from Pseudomonas putida F1 can accept electrons from reduced FerredoxinTOL but is catalytically inactive in the absence of the beta subunit (1999), Appl. Environ. Microbiol., 65, 315-318.
[Lynch 1996] Lynch, N.A.; Jiang, H.; Gibson, D.T. Rapid purification of the oxygenase component of toluene dioxygenase from a polyol-responsive monoclonal antibody (1996), Appl. Environ. Microbiol., 62, 2133-2137.
[Jiang 1996] Jiang, H.; Parales, R.E.; Lynch, N.A.; Gibson, D.T. Site-directed mutagenesis of conserved amino acids in the alpha subunit of toluene dioxygenase: potential mononuclear non-heme iron coordination sites (1996), J. Bacteriol., 178, 3133-3139.
[Leahy 1997] Leahy, J.G.; Olsen, R.H. Kinetics of toluene degradation by toluene-oxidizing bacteria as a function of oxygen concentration, and the effect of nitrate (1997), FEMS Microbiol. Ecol., 23, 23-30.
[Resnick 1994] Resnick, S.M.; Torok, D.S.; Lee, K.; Brand, J.M.; Gibson, D.T. Regiospecific and stereoselective hydroxylation of 1-indanone and 2-indanone by naphthalene dioxygenase and toluene dioxygenase (1994), Appl. Environ. Microbiol., 60, 3323-3328.
[Bui 2001] Bui, V.P.; Vidar Hansen, T.; Stenstrom, Y.; Hudlicky, T.; Ribbons, D.W. A study of substrate specificity of toluene dioxygenase in processing aromatic compounds containing benzylic and/or remote chiral centers (2001), New J. Chem., 25, 116-124.
[Boyd 1998] Boyd, D.R.; Sharma, N.D.; Haughey, S.A.; Kennedy, M.A.; McMurray, B.T.; Sheldrake, G.N.; Allen, C.C.R.; Dalton, H.; Sproule, K. Toluene and naphthalene dioxygenase-catalyzed sulfoxidation of alkyl aryl sulfides (1998), J. Chem. Soc. Perkin Trans., 1, 1929-1934.
[Bowers 1999] Bowers, N.I.; Boyd, D.R.; Sharma, N.D.; Goodrich, P.A.; Groocock, M.R.; Blacker, A.J.; Goode, P.; Dalton, H. Stereoselective benzylic hydroxylation of 2-substituted indanes using toluene dioxygenase as biocatalyst (1999), J. Chem. Soc. Perkin Trans., 1, 1453-1462.
[Bagneris 2005] Bagneris, C.; Cammack, R.; Mason, J.R. Subtle difference between benzene and toluene dioxygenases of Pseudomonas putida (2005), Appl. Environ. Microbiol., 71, 1570-1580.
[Xu 2003] Xu, Z.; Mulchandani, A.; Chen, W. Detection of benzene, toluene, ethyl benzene, and xylenes (BTEX) using toluene dioxygenase-peroxidase coupling reactions (2003), Biotechnol. Prog., 19, 1812-1815.
[Ni 2005] Ni, Y.; Chen, R.R. Lipoprotein mutation accelerates substrate permeability-limited toluene dioxygenase-catalyzed reaction (2005), Biotechnol. Prog., 21, 799-805.
[Boyd 2003a] Boyd, D.R.; Sharma, N.D.; Bowers, N.I.; Boyle, R.; Harrison, J.S.; Lee, K.; Bugg, T.D.; Gibson, D.T. Stereochemical and mechanistic aspects of dioxygenase-catalysed benzylic hydroxylation of indene and chromane substrates (2003), Org. Biomol. Chem., 1, 1298-1307.
[Boyd 2003b] Boyd, D.R.; Sharma, N.D.; Gunaratne, N.; Haughey, S.A.; Kennedy, M.A.; Malone, J.F.; Allen, C.C.; Dalton, H. Dioxygenase-catalysed oxidation of monosubstituted thiophenes: sulfoxidation versus dihydrodiol formation (2003), Org. Biomol. Chem., 1, 984-994.
[Lee 2005] Lee, K.; Friemann, R.; Parales, J.V.; Gibson, D.T.; Ramaswamy, S. Purification, crystallization and preliminary X-ray diffraction studies of the three components of the toluene 2,3-dioxygenase enzyme system (2005), Acta crystallogr. Sect. F, 61, 669-672.
[Boyd 2006] Boyd, D.R.; Sharma, N.D.; Bowers, N.I.; Dalton, H.; Garrett, M.D.; Harrison, J.S.; Sheldrake, G.N. Dioxygenase-catalysed oxidation of disubstituted benzene substrates: benzylic monohydroxylation versus aryl cis-dihydroxylation and the meta effect (2006), Org. Biomol. Chem., 4, 3343-3349.
[Boyd 2007a] Boyd, D.R.; Sharma, N.D.; Llamas, N.M.; Coen, G.P.; McGeehin, P.K.; Allen, C.C. Chemoenzymatic synthesis of trans-dihydrodiol derivatives of monosubstituted benzenes from the corresponding cis-dihydrodiol isomers (2007), Org. Biomol. Chem., 5, 514-522.
[Finn 2006] Finn, K.J.; Collins, J.; Hudlicky, T. Toluene dioxygenase-mediated oxidation of dibromobenzenes. Absolute stereochemistry of new metabolites and synthesis of (-)-conduritol E (2006), Tetrahedron, 62, 7471-7476.
[Finn 2005] Finn, K.J.; Rochon, L.; Hudlicky, T. Processing of cyclopropylarenes by toluene dioxygenase: isolation and absolute configuration of metabolites (2005), Tetrahedron Asymmetry, 16, 3606-3613.
[Ramos-Gonzalez 2003] Ramos-Gonzalez, M.I.; Ben-Bassat, A.; Campos, M.J.; Ramos, J.L. Genetic engineering of a highly solvent-tolerant Pseudomonas putida strain for biotransformation of toluene to p-hydroxybenzoate (2003), Appl. Environ. Microbiol., 69, 5120-5127.
[Morono 2004] Morono, Y.; Unno, H.; Tanji, Y.; Hori, K. Addition of aromatic substrates restores trichloroethylene degradation activity in Pseudomonas putida F1 (2004), Appl. Environ. Microbiol., 70, 2830-2835.
[Shingleton 2001] Shingleton, J.T.; Applegate, B.A.; Baker, A.J.; Sayler, G.S.; Bienkowski, P.R. Quantification of toluene dioxygenase induction and kinetic modeling of TCE cometabolism by Pseudomonas putida TVA8 (2001), Biotechnol. Bioeng., 76, 341-350.
[Lovanh 2004] Lovanh, N.; Alvarez, P.J. Effect of ethanol, acetate, and phenol on toluene degradation activity and tod-lux expression in Pseudomonas putida TOD102: evaluation of the metabolic flux dilution model (2004), Biotechnol. Bioeng., 86, 801-808.
[Woo 2000] Woo, H.; Sanseverino, J.; Cox, C.D.; Robinson, K.G.; Sayler, G.S. The measurement of toluene dioxygenase activity in biofilm culture of Pseudomonas putida F1 (2000), J. Microbiol. Methods, 40, 181-191.
[Zhang 2000] Zhang, N.; Stewart, B.G.; Moore, J.C.; Greasham, R.L.; Robinson, D.K.; Buckland, B.C.; Lee, C. Directed evolution of toluene dioxygenase from Pseudomonas putida for improved selectivity toward cis-indandiol during indene bioconversion (2000), Metab. Eng., 2, 339-348.
[Boyd 2007b] Boyd, D.R.; Sharma, N.D.; Coen, G.P.; Gray, P.J.; Malone, J.F.; Gawronski, J. Enzyme-catalysed synthesis and absolute configuration assignments of cis-dihydrodiol metabolites from 1,4-disubstituted benzenes (2007), Chemistry, 13, 5804-5811.
[Ouyang 2007] Ouyang, S.P.; Liu, Q.; Sun, S.Y.; Chen, J.C.; Chen, G.Q. Genetic engineering of Pseudomonas putida KT2442 for biotransformation of aromatic compounds to chiral cis-diols (2007), J. Biotechnol., 132, 246-250.
[Friemann 2009] Friemann, R.; Lee, K.; Brown, E.N.; Gibson, D.T.; Eklund, H.; Ramaswamy, S. Structures of the multicomponent Rieske non-heme iron toluene 2,3-dioxygenase enzyme system (2009), Acta Crystallogr. Sect. D, 65, 24-33.
[da Silva 2009] da Silva, M.; Alvarez, P. Indole-based assay to assess the effect of ethanol on Pseudomonas putida F1 dioxygenase activity (2009), Biodegradation, 2009, 1-6.
[Boyd 2009] Boyd, D.R.; Sharma, N.D.; Malone, J.F.; Allen, C.C. New families of enantiopure cyclohexenone cis-diol, o-quinol dimer and hydrate metabolites from dioxygenase-catalysed dihydroxylation of phenols (2009), Chem. Commun. (Camb. ), 2009, 3633-3635.
[Kwit 2008] Kwit, M.; Gawronski, J.; Boyd, D.R.; Sharma, N.D.; Kaik, M.; More O'Ferrall, R.A.; Kudavalli, J.S. Toluene dioxygenase-catalyzed synthesis of cis-dihydrodiol metabolites from 2-substituted naphthalene substrates: assignments of absolute configurations and conformations from circular dichroism and optical rotation measurements (2008), Chemistry, 14, 11500-11511.
[Lacal 2008] Lacal, J.; Guazzaroni, M.E.; Busch, A.; Krell, T.; Ramos, J.L. Hierarchical binding of the TodT response regulator to its multiple recognition sites at the tod pathway operon promoter (2008), J. Mol. Biol., 376, 325-337.
[Busch 2010] Busch, A.; Lacal, J.; Silva-Jimenez, H.; Krell, T.; Ramos, J.L. Catabolite repression of the TodS/TodT two-component system and effector-dependent transphosphorylation of TodT as the basis for toluene dioxygenase catabolic pathway control (2010), J. Bacteriol., 192, 4246-4250.
[Boyd 2011] Boyd, D.R.; Sharma, N.D.; Stevenson, P.J.; Blain, M.; McRoberts, C.; Hamilton, J.T.; Argudo, J.M.; Mundi, H.; Kulakov, L.A.; Allen, C.C. Dioxygenase-catalysed cis-dihydroxylation of meta-substituted phenols to yield cyclohexenone cis-diol and derived enantiopure cis-triol metabolites (2011), Org. Biomol. Chem., 9, 1479-1490.
[Clingenpeel 2012] Clingenpeel, S.; Moan, J.; McGrath, D.; Hungate, B.; Watwood, M. Stable carbon isotope fractionation in chlorinated ethene degradation by bacteria expressing three toluene oxygenases (2012), Front. Microbiol., 3, 63.
[Nitisakulkan 2013] Nitisakulkan, T.; Oku, S.; Kudo, D.; Nakashimada, Y.; Tajima, T.; Vangnai, A.; Kato, J. Degradation of chloroanilines by toluene dioxygenase from Pseudomonas putida T57 (2013), J. Biosci. Bioeng., 117, 292-297.
[Vila 2017] Vila, M.; Umpierrez, D.; Veiga, N.; Seoane, G.; Carrera, I.; Rodriguez Giordano, S. Site-directed mutagenesis studies on the toluene dioxygenase enzymatic system Role of phenylalanine 366, threonine 365 and isoleucine 324 in the chemo-, regio-, and stereoselectivity (2017), Adv. Synth. Catal., 359, 2149-2157 .
[Vila 2016a] Vila, M.A.; Pazos, M.; Iglesias, C.; Veiga, N.; Seoane, G.; Carrera, I. Toluene dioxygenase-catalysed oxidation of benzyl azide to benzonitrile mechanistic insights for an unprecedented enzymatic transformation (2016), ChemBioChem, 17, 291-295 .
[Nitisakulkan 2014] Nitisakulkan, T.; Oku, S.; Kudo, D.; Nakashimada, Y.; Tajima, T.; Vangnai, A.; Kato, J. Degradation of chloroanilines by toluene dioxygenase from Pseudomonas putida T57 (2014), J. Biosci. Bioeng., 117, 292-297 .
[Vila 2016b] Vila, M.; Umpierrez, D.; Seoane, G.; Rodriguez, S.; Carrera, I.; Veiga, N. Computational insights into the oxidation of mono- and 1,4 disubstituted arenes by the toluene dioxygenase enzymatic complex (2016), J. Mol. Catal. B, 133, 5410-5419 .
[Hoering 2016] Hoering, P.; Rothschild-Mancinelli, K.; Sharma, N.; Boyd, D.; Allen, C. Oxidative biotransformations of phenol substrates catalysed by toluene dioxygenase A molecular docking study (2016), J. Mol. Catal. B, 134, 396-406 .
[Boyd 2015] Boyd, D.R.; Sharma, N.D.; Malone, J.F.; McIntyre, P.B.; McRoberts, C.; Floyd, S.; Allen, C.C.; Gohil, A.; Coles, S.J.; Horton, P.N.; Stevenson, P.J. Toluene dioxygenase-catalyzed synthesis and reactions of cis-diol metabolites derived from 2- and 3-methoxyphenols (2015), J. Org. Chem., 80, 3429-3439 .
[Froese 2014] Froese, J.; Endoma-Arias, M.; Hudlicky, T. Processing of o-halobenzoates by toluene dioxygenase. The role of the alkoxy functionality in the regioselectivity of the enzymatic dihydroxylation reaction (2014), Org. Process Res. Dev., 18, 801-809 .
[Wissner 2021] Wissner, J.L.; Ludwig, J.; Escobedo-Hinojosa, W.; Hauer, B. An enhanced toluene dioxygenase platform for the production of cis-1,2-dihydrocatechol in Escherichia coli BW25113 lacking glycerol dehydrogenase activity (2021), J. Biotechnol., 325, 380-388 .